Iprodione: biotransformation pathway (enviPath, EAWAG-BBD)

Iprodione is a colorless, odorless crystal. It is a dicarboximide contact fungicide used to control a wide variety of crop diseases by inhibiting the germination of spores and the growth of the fungal mat (mycelium). The primary use of iprodione as soil treatment is for control of white rot disease (Sclerotium cepivorum) of onions. Its half-life in most soils is estimated to be 14 days. Studies on rats show that iprodione is slightly toxic by ingestion. Current evidence on the carcinogenicity of iprodione is inconclusive. The pathway is based on Athiel et al., 1995.